Organism: Homo sapiens
Source: miRTarBase
Content: experimentally tested microRNA to target interactions; genes are those of the organism named

Repressed targets with strong evidence (1):
- HMGA2 (high mobility group AT-hook 2): Luciferase reporter assay, Western blotting, qRT-PCR; PMID 34236145

Weak evidence from HITS-CLIP, PMID 19536157 (14):
AFAP1, CDH7, COL19A1, DLC1, DLGAP2, EIF5A2, GALNT10, GM2A, MIDN, PANK3, PRRC1, PSG4, SOCS5, STK24

Weak evidence from HITS-CLIP, PMID 21572407 (1):
AGO2

Weak evidence from HITS-CLIP, PMID 23313552 (6):
- AAR2 (AAR2 splicing factor)
- C5orf15 (chromosome 5 open reading frame 15)
- EBNA1BP2 (EBNA1 binding protein 2)
- FAM20B (FAM20B glycosaminoglycan xylosylkinase)
- SMNDC1 (survival motor neuron domain containing 1)
- SPAG9 (sperm associated antigen 9)

Weak evidence from HITS-CLIP, PMID 23824327 (39):
DNAJC16, FUT6, TMEM100, HOOK3, EPHB1, DOK6, ZBTB40, SNAP47, OLA1, GSTO2, PTCHD3, TRIM33, KRTAP4-9, ATP6V1G3, PNRC1, RFX1, SERPINC1, SEC63, TULP4, STPG1, TBX4, PELI1, NDNF, TAOK1, CXCL5,
THBD, LYPLA1, PLSCR1, ARL17B, KCNK16, G3BP2, PRKAB1, UBXN7, SRPRB, SLC38A1, TPI1, TPPP, TIMM8B, PATJ

Weak evidence from HITS-CLIP, PMID 27418678 (6):
- LUC7L (LUC7 like)
- NAA20 (N-alpha-acetyltransferase 20, NatB catalytic subunit)
- FRMD4B (FERM domain containing 4B)
- IGSF10 (immunoglobulin superfamily member 10)
- LSM5 (LSM5 homolog, U6 small nuclear RNA and mRNA degradation associated)
- TMEM233 (transmembrane protein 233)

Weak evidence from PAR-CLIP, HITS-CLIP, PMID 21572407 (1):
OIP5

Weak evidence from PAR-CLIP, PMID 20371350 (5):
- NHS (NHS actin remodeling regulator)
- MGRN1 (mahogunin ring finger 1)
- AURKA (aurora kinase A)
- PPP3R1 (protein phosphatase 3 regulatory subunit B, alpha)
- MSL2 (MSL complex subunit 2)

Weak evidence from PAR-CLIP, PMID 21572407 (9):
- CDKN1A (cyclin dependent kinase inhibitor 1A)
- CNEP1R1 (CTD nuclear envelope phosphatase 1 regulatory subunit 1)
- FYCO1 (FYVE and coiled-coil domain autophagy adaptor 1)
- LRRC8B (leucine rich repeat containing 8 VRAC subunit B)
- RARB (retinoic acid receptor beta)
- STAM (signal transducing adaptor molecule)
- TENT4A (terminal nucleotidyltransferase 4A)
- TMOD2 (tropomodulin 2)
- VCAN (versican)

Weak evidence from PAR-CLIP, PMID 22012620 (5):
- AWAT2 (acyl-CoA wax alcohol acyltransferase 2)
- HABP4 (hyaluronan binding protein 4)
- RRP8 (ribosomal RNA processing 8)
- FAM168B (family with sequence similarity 168 member B)
- POF1B (POF1B actin binding protein)

Weak evidence from PAR-CLIP, PMID 22100165 (50):
FIBIN WNT5A STARD5 PRKAA2 PPIP5K2 NYAP2 RGS5 LOH12CR2 ZMAT3 ACSL4 CXXC4 GOLGA8B CADM2 HINT1 KIF1C KCNJ10 MCTS1 RPS27A ZNF37A ZNF90 ELAVL4 CPOX TMC7 RABGEF1 BRCA2
TM6SF1 ZDHHC2 ZNF654 KLHL23 GOLGA8A ARID1B RBMS3 PGRMC2 PURB LINC00598 TACR3 RBM7 IFIT1 TMEM70 CACNG8 LEPROTL1 KCNAB1 TMPRSS15 LHFPL3 CLCN6 SLCO4C1 CITED2 GPR107 ZBTB20 FOXP1

Weak evidence from PAR-CLIP, PMID 22291592 (1):
- CREB1 (cAMP responsive element binding protein 1)

Weak evidence from PAR-CLIP, PMID 23446348 (4):
- HNRNPU (heterogeneous nuclear ribonucleoprotein U)
- SLC25A32 (solute carrier family 25 member 32)
- YWHAQ (tyrosine 3-monooxygenase/tryptophan 5-monooxygenase activation protein theta)
- ZNF117 (zinc finger protein 117)

Weak evidence from PAR-CLIP, PMID 23592263 (2):
AZIN1, FEM1B

Weak evidence from PAR-CLIP, PMID 24398324 (1):
- AZI2 (5-azacytidine induced 2)

Weak evidence from PAR-CLIP, PMID 26701625 (2):
- NUGGC (nuclear GTPase, germinal center associated)
- RASSF4 (Ras association domain family member 4)

Weak evidence from PAR-CLIP, PMID 27292025 (4):
- H2BC12 (H2B clustered histone 12)
- PXK (PX domain containing serine/threonine kinase like)
- LIPA (lipase A, lysosomal acid type)
- STC2 (stanniocalcin 2)

microRNA: hsa-miR-578
